# ITGA2B+ITGB3
Organism: Homo sapiens

Ligands in cell-cell communication lists:
CD40LG (CD40 ligand): listed by Baccin 2019 (via LIANA), CellChatDB (via LIANA), CellChatDB v2, CellPhoneDB (via LIANA), CellPhoneDB v5, Cellinker (via LIANA), ICELLNET (via LIANA), ICELLNET v2, LIANA consensus; CD40 signalling; secreted signaling; ligand-receptor; Cell adhesion; PMID 28676852, 11875495, 22461623
FN1 (Fibronectin): listed by Baccin 2019 (via LIANA), CellChatDB (via LIANA), CellChatDB v2, CellPhoneDB (via LIANA), CellPhoneDB v5, Cellinker (via LIANA), ICELLNET v2, LIANA consensus, OmniPath ligrecextra; FN1 signalling; ecm-receptor; KEGG: hsa04512; Adhesion by Fibronectin; adhesion-adhesion; ECM interaction: FN1; PMID 33731188, 1694173, 11423542, 16988024, 8663002
VTN (Vitronectin): listed by Baccin 2019 (via LIANA), CellChatDB (via LIANA), CellChatDB v2, CellPhoneDB (via LIANA), CellPhoneDB v5, Cellinker (via LIANA), LIANA consensus, OmniPath ligrecextra; VTN signalling; ecm-receptor; KEGG: hsa04512; Adhesion by Vitronectin; ligand-receptor; PMID 16988024, 16195248, 11331280
VWF (von Willebrand factor): listed by Baccin 2019 (via LIANA), CellChatDB (via LIANA), CellChatDB v2, Cellinker (via LIANA), LIANA consensus, OmniPath ligrecextra; VWF signalling; ecm-receptor; KEGG: hsa04512; stimulation; PMID 1737795, 25297919
THBS1 (Thrombospondin-1): listed by Baccin 2019 (via LIANA), CellPhoneDB (via LIANA), CellPhoneDB v5, LIANA consensus; Adhesion by Thrombospondin; ligand-receptor
TNC (Tenascin): listed by CellChatDB (via LIANA), CellChatDB v2, LIANA consensus, OmniPath ligrecextra; TENASCIN signalling; ecm-receptor; KEGG: hsa04512
TNN (Tenascin-N): listed by CellChatDB (via LIANA), CellChatDB v2, LIANA consensus, OmniPath ligrecextra; TENASCIN signalling; ecm-receptor; KEGG: hsa04512
TNR (Tenascin-R): listed by CellChatDB (via LIANA), CellChatDB v2, LIANA consensus, OmniPath ligrecextra; TENASCIN signalling; ecm-receptor; KEGG: hsa04512
TNXB (Tenascin-X): listed by CellChatDB (via LIANA), CellChatDB v2, LIANA consensus, OmniPath ligrecextra; TENASCIN signalling; ecm-receptor; KEGG: hsa04512
FGA+FGG+FGB: listed by CellPhoneDB v5, ICELLNET v2; Adhesion by Fibribogen; ligand-receptor; ECM interaction; PMID 26867579
L1CAM (Neural cell adhesion molecule L1): listed by CellPhoneDB v5, ICELLNET v2; Adhesion by L1CAM; ligand-receptor; Cell adhesion; PMID 9396761
CCN1 (CCN family member 1): listed by Baccin 2019 (via LIANA)
CCN2 (CCN family member 2): listed by Baccin 2019 (via LIANA)
F2 (Prothrombin): listed by CellPhoneDB v5; Adhesion by Prothrombin; ligand-receptor
FGG (Fibrinogen gamma chain): listed by Baccin 2019 (via LIANA)
ICAM4 (Intercellular adhesion molecule 4): listed by Baccin 2019 (via LIANA)
PLG (Plasminogen): listed by CellPhoneDB v5; ligand-receptor